Brachyoside B + UDP-D-xylose <=> Astragaloside IV + UDP
KEGG reaction R13805

Equation:
Brachyoside B + UDP-D-xylose <=> Astragaloside IV + UDP

Substrate-product pairs:
  Astragaloside IV / Brachyoside B (RC00049)

Pathways:
  Biosynthesis of various plant secondary metabolites (map00999)

Enzymes:
  (EC 2.4.2.-)

Orthologs:
  cycloastragenol 3-O-xylosyltransferase (UGT15, K29322)

Comment:
  3-O-xylosylation

References:
  Xu B et al. Total biosynthesis of the medicinal triterpenoid saponin astragalosides. Nat Plants 10:1826-1837 (2024) PMID:39433972
